Regulated entity: ANP32B
Type: protein
Organism: Homo sapiens
Identifier: Q92688
Protein name: Acidic leucine-rich nuclear phosphoprotein 32 family member B

Curated causal relations that act on it:
CSNK2A1 (Casein kinase II subunit alpha) up-regulates ANP32B by phosphorylation at Thr244 (GEKRKREtDDEGEDD).
  Evidence (PMID 19130553; Homo sapiens): Here, we are able to report that casein kinase 2 (ck2) phosphorylates april on residue threonine244 (thr(244)) and demonstrate that the ck2-specific inhibitor 4,5,6,7-tetrabromo-2-azabenzimidazole abolishes cd83 expression in activated jurkat t cells by interfering with the nucleocytoplasmic translocation of cd83 mrna
  Evidence (PMID 17178712; Homo sapiens): Here, we are able to report that casein kinase 2 (ck2) phosphorylates april on residue threonine244 (thr(244)) and demonstrate that the ck2-specific inhibitor 4,5,6,7-tetrabromo-2-azabenzimidazole abolishes cd83 expression in activated jurkat t cells by interfering with the nucleocytoplasmic translocation of cd83 mrna